EC 7.2.2.9: P-type Cu2+ transporter (BRENDA) (part 1 of 5)

Protein in Homo sapiens: studied in [Vulpe 1993, Petrukhin 1994, DiDonato 1999, DiDonato 2000, Harada 2000, Ackland 1999, Quian 1998, Voskoboinik 2003, Fatemi 2002, Lutsenko 2002, Voskoboinik 2002, Voskoboinik 2001, Vanderwerf 2001, DiDonato 2002, Morgan 2004, Hung 2007, Braiterman 2009, Veldhuis 2009a, Ahmed 2009, Leonhardt 2009, Ke 2008, Yan 2008, Barnes 2009, Pilankatta 2009]; ATP7B (P35670) [Sugeno 2004, Fanni 2005, Portmann 2005, Cater 2006, Hsi 2004, Krajacic 2006, Lim 2006b, Achila 2006, Loerinczi 2008, Bartee 2007, Hernandez 2008, Hsi 2008, de Bie 2007, Safaei 2008, LeShane 2010, Braiterman 2011, Dmitriev 2011]; ATP7B (P35670), ATP7A (Q04656) [Lim 2006a, Hardman 2004, Lutsenko 2008, Kuo 2007]; Atp7b (Q64446) [Bunce 2006]; ATP7A (Q04656) [Ravia 2005, Banci 2006, DeSilva 2005, Owatari 2007, Barry 2011]; ATP7B (P35670), ATP7A (Q04656) (ATP7A (Q04656): ATP7A) [Lutsenko 2007, Hardman 2007]; isozymes ATP7A and ATP7B [Zhang 2009]; gene ATP7A [Kennerson 2010, Collins 2009, Veldhuis 2009b]; gene ATP7B [Sauer 2010]; ATP7A (Q04656) (ATP7A and ATP7B) [Banci 2009]; ATP7B (P35670) (gene ATP7B) [Luoma 2010]; genes ATP7A and ATP7B [La Fontaine 2010]; ATP7A (Q04656) (gene ATP7A) [Banci 2010]
Reaction and mechanism in Homo sapiens: ATP + H2O + Cu2+[side 1] = ADP + phosphate + Cu2+[side 2] (the N-domain can not hydrolyse ATP) [Morgan 2004]
Natural substrates and products in Homo sapiens: ATP + H2O + Cu2+/in -> ADP + phosphate + Cu2+/out (the gene Mc1 is responsible for Menkes disease, an X-linked disorder of copper transport characterized by progressive neurological degeneration and death in early childhood) [Vulpe 1993]; ATP + H2O + Cu2+/in -> ADP + phosphate + Cu2+/out (autosomal recessive Wilson disease is characterized by copper toxicity believed to result from the loss of ability to export copper from liver to bile and incorporate copper into ceruloplasmin in the liver. Mechanism of alternative splicing serves to regulate the amount of functional Wilson disease protein produced in brain, kidney and placenta) [Petrukhin 1994]; ATP + H2O + Cu2+/in -> ADP + phosphate + Cu2+/out (responsible for ligating the copper atoms prior to transport across the membrane) [DiDonato 1999]; ATP + H2O + Cu2+/in -> ADP + phosphate + Cu2+/out (the copper-induced conformational changes could play an important role in the function and regulation of the ATPase in vivo) [DiDonato 2000]; ATP + H2O + Cu2+/in -> ADP + phosphate + Cu2+/out (the Wilson disease copper-transporting ATPase plays a critical role in the intracellular trafficking of copper. Mutations in this protein lead to the accumulation of a toxic level of copper in the liver, kidney, and brain followed by extensive tissue damage and death) [DiDonato 2000]; ATP + H2O + Cu2+/in -> ADP + phosphate + Cu2+/out (ATP7B translocates copper from the cytosol to the late endosomal lumen, thus participating in biliary copper excretion via lysosomes. Disturbed incorporation of copper into the late endosomal lumen from the cytosol by the mutated ATP7B is the main defect of Wilson's disease) [Harada 2000]; ATP + H2O + Cu2+/in -> ADP + phosphate + Cu2+/out (relocalization of the enzyme is a physiological process, which may be mediated by copper levels in the breast or by hormones and other events taking place during lactation) [Ackland 1999]; ATP + H2O + Cu2+/in -> ADP + phosphate + Cu2+/out (Cu-ATPase in the blood-brain barrier controls the penetration of Cu into the brain, lesions to the Cu-ATPase in cerebrovascular endothelial cells are a primary cause of low brain Cu levels in Menkes disease) [Quian 1998]; ATP + H2O + Cu2+/in -> ADP + phosphate + Cu2+/out (because the Wilson protein delivers copper to the ferroxidase ceruloplasminm in the liver, it is likely that the Wilson and/or Menkes proteins provide copper to ceruloplasmin made in the retinal pigment epithelium) [Krajacic 2006]
Natural substrates and products in Homo sapiens: ATP + H2O + Cu2+/in -> ADP + phosphate + Cu2+/out (ATP7A is involved in copper loading observed during iron deficiency. Increased intestinal copper transport is of physiological relevance, as copper plays important roles in overall body iron homeostasis) [Ravia 2005]; ATP + H2O + Cu2+/in -> ADP + phosphate + Cu2+/out [Lutsenko 2007, Lutsenko 2008, Hardman 2007, Loerinczi 2008, Bartee 2007, Kuo 2007, Owatari 2007, Hernandez 2008, Hsi 2008, de Bie 2007, Safaei 2008, Ahmed 2009, Kennerson 2010, Collins 2009, Pilankatta 2009, Banci 2010]; ATP + H2O + Cu2+/in -> ADP + phosphate + Cu2+/out (ATP7B is a copper-transporting P-type ATPase present predominantly in liver, hepatic ATPB7 loads cytoplasmic Cu2+ onto newly synthesized ceruloplasmin, the F37-E45 signal sequence is required in vivo, overview) [Braiterman 2009]; ATP + H2O + Cu2+/in -> ADP + phosphate + Cu2+/out (the copper-translocating Menkes, ATP7A or MNK protein, and Wilson, ATP7B or WND protein, P-type ATPases are pivotal for copper homeostasis, functioning in the biosynthetic incorporation of Cu into copper-dependent enzymes of the secretory pathway, Cu detoxification via Cu efflux, and specialized roles such as MNK in systemic Cu absorption and WND in Cu excretion. MNK and WND Cu-ATPases translocate Cu across biological membranes, MNK participates in vectorial Cu transport across the basolateral membrane and into the bloodstream. Phosphorylation events play a central role in Cu homeostasis, promoting multi-layered regulation and cross-talk between cuproenzymes and Cu-independent mechanisms, overview. MNK is responsible for direct Cu export in response to lactation, where hormonal induction by estrogen, progesterone, insulin and prolactin stimulate the expression and basolateral localization of MNK and the Cu uptake protein Ctr1 to perform a homeostatic function in the mothers tissue) [Veldhuis 2009a]; both Menkes and Wilson Disease are severe inherited human diseases involving dysfunctional Cu homeostasis, caused by mutations in the ATP7A and ATP7B genes, respectively. MNK function is linked to activation of the N-methyl-D-aspartic, NMDA, receptor by glycine-glutamate stimulating synaptic release of intracellular Cu, where upon NMDA activation MNK undergoes rapid, reversible relocalization from the TGN to post-Golgi neuronal processes for Cu release. Role for WND in apical Cu excretion and storage in Cu-loaded vesicles, whereas Cu-stimulated MNK trafficking from internal secretory compartments to the basolateral membrane aids Cu re-absorption [Veldhuis 2009a]
Natural substrates and products in Homo sapiens: cisplatin sensitivity of oral squamous carcinoma cells is regulated by Na+,K+-ATPase activity rather than copper-transporting P-type ATPases ATP7A and ATP7B [Ahmed 2009]; ATP + H2O + Cu2+/in -> ADP + phosphate + Cu2+/out (ATP7B is a P1-type-ATPase with high selectivity to Cu+) [Leonhardt 2009]; functional interactions between chemotherapeutic agent cisplatin and ATP7B, cisplatin binding to ATP7B and/or general changes in cellular copper homeostasis are likely contributors to the increased resistance to the drug [Leonhardt 2009]; ATP + H2O + Cu2+/in -> ADP + phosphate + Cu2+/out (ATP7A, a copper-transporting P-type ATPase, plays an important role in Cu homeostasis and is affected in Menkes disease) [Ke 2008]; ATP + H2O + Cu2+/in -> ADP + phosphate + Cu2+/out (the enzyme is involved in copper transport, copper homeostasis, and in human cancer progression, overview. When the copper concentration in the hepatocyte increases, ATP7B relocates to the canalicular compartment and excretes excess copper to the bile, intestinal ATPA7 exports the absorbed copper from the enterocytes into the blood stream to supply the copper for the systemic need in a process that involves trafficking of he transporter towards the basolateral membrane. Copper is delivered by specific cytosolic chaperones. ATP7A is essential for the function of a copper-dependent enzyme tyrosinase in the secretory pathway in melanosomes) [Zhang 2009]; inactivation of the enzyme leads to severe neurodegenerative disorders. ATP7A and ATP7B need a an extensive network of tightly regulated and coordinated protein interactions to facilitate and modulate their activities, the functional deficit of ATP7B causes the Wilson disease [Zhang 2009]; mutations in ATP7A can lead to Menkes disease which is an X-linked disorder of copper deficiency. Mutations in ATP7B can cause Wilson disease which is an autosomal recessive disorder of copper toxicity. The vast majority of mutations lead to the amino-acid distribution probability increase in mutant ATP7As and decrease in ATP7Bs, quantitative comparison of wild-type and mutant ATP7A and ATP7B, statistical validation, overview [Yan 2008]; ATP + H2O + Cu2+/in -> ADP + phosphate + Cu2+/out (kidney-specific regulation of ATP7B, unlike ATP7A, or hepatic ATP7B, which traffics from the TGN to export copper, renal ATP7B does not traffic and therefore is unlikely to mediate copper export. Role for renal ATP7B in intracellular copper storage) [Barnes 2009]
Natural substrates and products in Homo sapiens: inactivation of Cu-ATPases ATP7A and ATP7B causes Menkes disease and Wilson disease, respectively. In Menkes disease, copper accumulates in kidneys and causes tubular damage, indicating that the renal ATP7B does not compensate for the loss of ATP7A function, copper efflux by ATP7A does not contribute to the lack of trafficking response by ATP7B [Barnes 2009]; ATP + H2O + Cu2+/in -> ADP + phosphate + Cu2+/out (transport of copper by ATP7B from the trans-Golgi of hepatocytes into apical membrane-trafficked vesicles for excretion in the bile is the major means of copper elimination from the body) [Luoma 2010]; ATP + H2O + Cu2+/in -> ADP + phosphate + Cu2+/out (copper stimulates both trafficking and phosphorylation of ATP7A) [Veldhuis 2009b]; ATP + H2O + Cu2+/in -> ADP + phosphate + Cu2+/out (during the catalytic cycle of ATP7A/7B, cytosolic Cu is bound to an intramembrane CPC motif. The -phosphate of ATP is transferred to the invariant aspartate residue of the conserved DKTG motif, with formation of a transient acylphosphate intermediate. Cu is released on the other side of the membrane with concomitant dephosphorylation of aspartate, and the Cu-ATPase returns to its initial state) [La Fontaine 2010]; ATP + H2O + Cu2+/in -> ADP + phosphate + Cu2+/out (ATP7B has six N-terminal metal-binding domains, MBDs, that sense cytosolic copper levels and regulate ATP7B, mechanism, overview. Mutating MBD2 or MBD3 causes Cys oxidation in other MBDs and loss of copper binding. In contrast, mutation of MBD4 and MBD6 does not alter the redox status and function of other sites. MBD2 and MBD3 work together to regulate access to other metal-binding sites, whereas MBD4 and MBD6 receive copper independently, downstream of MBD2 and MBD3. Structure modeling and molecular dynamics simulations, overview, hydrogen bonding may play a role in the N-ATP7B folding and redox state, overview) [LeShane 2010]
Substrates and products in Homo sapiens: ATP + H2O + Cu2+/in -> ADP + phosphate + Cu2+/out (the metal binding domain from the Wilson disease copper transporting P-type ATPase is able to bind a variety of transition metals with varying affinities) [Vulpe 1993]; ATP + H2O + Cu2+/in -> ADP + phosphate + Cu2+/out [Petrukhin 1994, Harada 2000, Ackland 1999, Quian 1998, Hung 2007, Krajacic 2006, Braiterman 2009, Veldhuis 2009a, Ke 2008, Barnes 2009, Luoma 2010, Veldhuis 2009b, La Fontaine 2010, LeShane 2010, Dmitriev 2011, Barry 2011]; ATP + H2O + Cu2+/in -> ADP + phosphate + Cu2+/out (copper bound to the domain exists in the +1 oxidation state, upon binding, Cu(II) atoms are reduced to Cu(I) by some mechanism, binding of copper by the domain is cooperative in nature) [DiDonato 1999]; ATP + H2O + Cu2+/in -> ADP + phosphate + Cu2+/out (each binding site ligates copper in the +1 oxidation state using two cysteine side chains with distorted linear geometry, both secondary and tertiary changes take place upon copper binding) [DiDonato 2000]; ATP + H2O + Cu2+/in <=> ADP + phosphate + Cu2+/out [Voskoboinik 2003, Fatemi 2002, Lutsenko 2002, Voskoboinik 2001, Vanderwerf 2001, DiDonato 2002, Morgan 2004]; ATP + H2O + Cu2+/in <=> ADP + phosphate + Cu2+/out (Cu2+ may be reduced to Cu+ prior to translocation) [Voskoboinik 2002]; ATP + H2O + Cu2+/in -> ADP + phosphate + Cu2+/out (ATP7A and ATP7B are the key copper transporters that regulate copper homeostasis) [Lim 2006a]; ATP + H2O + Cu+/in -> ADP + phosphate + Cu+/out (Wilson protein domains 5 and 6 and their interplay with domain 4 and the copper chaperone HAH1 in copper uptake. Wilson protein domain 4 and domain 2 are two acceptors of Cu(I) from the cytosolic metallochaperone HAH1, which then somehow route copper to Wilson protein domain 5 and 6, before the ATP-driven transport of copper across the vesicular membrane) [Achila 2006]; ATP + H2O + Cu2+/in -> ADP + phosphate + Cu2+/out (structural features and functional properties of ATP7A) [Lutsenko 2007]; ATP + H2O + Cu2+/in -> ADP + phosphate + Cu2+/out (structural features and functional properties of ATP7A and ATP7B) [Lutsenko 2007]; ATP + H2O + Cu2+/in -> ADP + phosphate + Cu2+/out (function and regulatory mechanisms acting on human copper-ATPases ATP7A and ATP7B) [Lutsenko 2008]; ATP + H2O + Cu2+/in -> ADP + phosphate + Cu2+/out (differential regulation of ATP7A and ATP7B by the hormones insulin and oestrogen in human placental cells) [Hardman 2007]; ATP + H2O + Cu2+/in -> ADP + phosphate + Cu2+/out (transient delivery of the ATP7B- and copper-containing vesicles to the apical membrane analyzed) [Loerinczi 2008]
Substrates and products in Homo sapiens: ATP + H2O + Cu2+/in -> ADP + phosphate + Cu2+/out (role of ATP7B in liver analyzed, essential for delivery of copper to ceruloplasmin in the biosynthetic pathway and required for copper export into the bile) [Bartee 2007]; ATP + H2O + Cu2+/in -> ADP + phosphate + Cu2+/out (involvement of ATP7A and ATP7B in transport of platinum-based antitumor agents) [Kuo 2007]; ATP + H2O + Cu2+/in -> ADP + phosphate + Cu2+/out (involvement of ATP7A and ATP7B in transport of platinum-based antitumor agents reviewed) [Kuo 2007]; ATP + H2O + Cu2+/in -> ADP + phosphate + Cu2+/out (involvement of ATP7A in multidrug resistance by compartmentalizing of drugs in the Golgi apparatus shown) [Owatari 2007]; ATP + H2O + Cu2+/in -> ADP + phosphate + Cu2+/out (correspondence between the site of ATP7B action and distribution and the pathways of copper disposal by the liver) [Hernandez 2008]; ATP + H2O + Cu2+/in -> ADP + phosphate + Cu2+/out (functional assessment of ATP7B variants analyzed, four variant amino acid positions identified as important for copper transport and as disease-causing changes) [Hsi 2008]; ATP + H2O + Cu2+/in -> ADP + phosphate + Cu2+/out (functions of ATP7A and ATP7B in copper transport reviewed, catalytic ATPase activity, copper-induced trafficking, post-translational modifications and protein-protein interactions summarized) [de Bie 2007]; ATP + H2O + Cu2+/in -> ADP + phosphate + Cu2+/out (ATP7B shown to regulate cellular efflux of cisplatin (DDP), control of sensitivity to cytotoxic effects determined) [Safaei 2008]; ATP + H2O + Cu2+/in -> ADP + phosphate + Cu2+/out (Cu+ stimulates catalytic activity of ATP7B, inducing the hydrolysis of ATP via formation of an acyl-phosphate intermediate, a step necessary for subsequent transport of copper across membranes. Neither Cu2+ nor other divalent metals such as Zn2+ or Cd2+ stimulate the formation of phospho-intermediate) [Leonhardt 2009]; ATP + H2O + Cu2+/in -> ADP + phosphate + Cu2+/out (copper is transferred to ATP7A and ATP7B by ATOX1, i.e. HAH1, a cytosolic metallochaperone protein interacting via the N-terminal domain of Cu-ATPases) [Zhang 2009]; the catalytic step does not require substantial structural flexibility or rearrangements [Banci 2009]; ATP + H2O + Cu2+/in -> ADP + phosphate + Cu2+/out (ATP7B phosphorylation with ATP occurs with diphasic kinetics and is totally copper-dependent) [Pilankatta 2009]; ATP + H2O + Cu2+/in -> ADP + phosphate + Cu2+/out (the ATP binding cavity contains mainly hydrophobic aliphatic residues, which are involved in van der Waalยs interactions with the adenine ring of ATP, and a Glu side chain, which forms a crucial hydrogen bond to the amino group of ATP, binding mode of ATP, detailed overview) [Banci 2010]
Cofactors in Homo sapiens: ATP [Braiterman 2009, Veldhuis 2009a, Ahmed 2009, Leonhardt 2009, Ke 2008, Zhang 2009, Barnes 2009]
Metals and ions in Homo sapiens: Cu2+ (six binding sites, may be reduced to Cu+ upon binding, copper binding is cooperative and induces conformational changes in the enzyme) [Fatemi 2002]; Zn2+ (zinc binding sites are different than copper binding sites) [Fatemi 2002]; Cu2+ (six binding sites, regulates enzyme modulating catalytic activity, posttranslational modification and intracellular localization) [Lutsenko 2002]; Cu2+ activates inducing phosphorylation of the enzyme, inhibition is observed above 0.005 mM [Voskoboinik 2001]; Zn2+ (zinc binds with a stoichiometry of 6 to 1 and induces a conformational change in the N-terminal domain that is different from those observed for copper binding, leading to a loss of secondary structure in the domain) [DiDonato 2002]; Mg2+ (required for the hydrolysis of ATP, suggesting that MgATP2+ is the substrate) [Morgan 2004]; Cu+ (formation of the vanadate-sensitive phosphoenzyme by purified Menkes diesease protein is activated by Cu+. Cu+ interacts with Menkes disease protein in a cooperative manner and with high affinity in the sub-micromolar range) [Hung 2007]; Cu (demonstration of facile copper transfer between domain 1 and domain 4) [Bunce 2006]; Cu (in HepG2 cells, elevated copper levels stimulates trafficking of ATP7B to pericanalicular vesicles. Mechanism of biliary copper excretion involves ATP7B-mediated vesicular sequestration of copper rather than direct copper translocation across the canalicular membrane) [Cater 2006]; Cu+ (structural characterization of the apo- and copper(I)-form of the third domain of ATP7A. Investigation of the interaction of MNK3 (the third metal-binding domain, a copper(I)-transporrting ATPase) with the partner human protein HAH1. MNK3 is the most differentiated metal-binding domain in ATP7A. Metallation of MNK3 could be an event quite suited to signal high intracellular copper(I) concentration and could trigger the appropriate response) [Banci 2006]; solution structure of the reduced and Cu(I) bound forms of the first metal binding sequence of ATP7A. The XMTCXXC sequence may play a prominent role in the dynamics of the metal bidning loop. the residues of the metal binding loop may transduce slight changes in the tertiary fold of the protein that account for metal specificity in Cu(I) bound MNK1 [DeSilva 2005]; Cu+ (Cu+ stimulates catalytic activity of ATP7B, inducing the hydrolysis of ATP via formation of an acyl-phosphate intermediate, a step necessary for subsequent transport of copper across membranes. Neither Cu2+ nor other divalent metals such as Zn2+ or Cd2+ stimulate the formation of phospho-intermediate) [Leonhardt 2009]
Metals and ions in Homo sapiens: Mg2+ (required) [Kennerson 2010, Collins 2009, Pilankatta 2009, Banci 2010, LeShane 2010]; Mg2+ [Luoma 2010]; Cu2+ (copper stimulates both trafficking and phosphorylation of ATP7A) [Veldhuis 2009b]; copper (the enzyme contains two Cu(I)-binding sites. Copper binding within the His-Met-loop stabilizes Cu(I) and protects it from oxidation, which may further aid the transfer of copper from ATP7A to acceptor proteins) [Barry 2011]
Activators (+) in Homo sapiens: glutaredoxin (is essential for ATPase function and catalysis either the reduction of intramolecular disulphide bonds or the deglutathionylation of the cysteine residues within the CxxC motifs to facilitate copper-binding for subsequent transport) [Lim 2006a]; Insulin (increase of mRNA and protein levels of ATP7A) [Hardman 2007]; cis-diamminedichloroplatinum (DDP, stimulates catalytic phosphorylation of ATP7B) [Leonhardt 2009]; glutaredoxin-1 (is essential in interaction with ATP7A and ATP7B via their N-termini for stabilizing their activities) [Zhang 2009]
Inhibitors (-) in Homo sapiens: vanadate 50% inactivation at 0.05 mM [Voskoboinik 2001]; cisplatin (DDP, shown to inhibit the transport of copper, pH 4.6) [Safaei 2008]; Cu2+ (shown to inhibit the transport of cisplatin) [Safaei 2008]; in hepatocytes, ATP7B-mediated efflux does not play a major role in determining cell sensitivity to cis-diamminedichloroplatinum [Leonhardt 2009]; Bathocuproine disulfonate (a copper chelator, reduced ATP7B activity) [Pilankatta 2009]
KM in Homo sapiens: 0.0009 mM for ATP (D1230A mutant, pH 6.8, 37°C) [Voskoboinik 2003]; 0.004 mM for ATP (DD1219/1220AA mutant, pH 6.8, 37°C) [Voskoboinik 2003]; 0.009 mM for ATP (R1208G mutant, pH 6.8, 37°C) [Voskoboinik 2003]; 0.016 mM for ATP (wild type, pH 6.8, 37°C) [Voskoboinik 2003]; 0.024 mM for ATP (K1097A mutant, pH 6.8, 37°C) [Voskoboinik 2003]; 0.15 mM for ATP (K1233M mutant, pH 6.8, 37°C) [Voskoboinik 2003]; 2.02 mM for ATP (H1086Q mutant, pH 6.8, 37°C) [Voskoboinik 2003]; 0.01 mM for ATP [Voskoboinik 2002]; 0.0036 mM for ATP [Hung 2007]

References:
[Vulpe 1993] Vulpe, C.; Levinson, B.; Whitney, S.; Packman, S.; Gitschier, J. Isolation of a candidate gene for Menkes disease and evidence that it encodes a copper-transporting ATPase (1993), Nature, 3, 7-13.
[Petrukhin 1994] Petrukhin, K.; Lutsenko, S.; Chernov, I.; Ross, B.M.; Kaplan, J.H.; Giliam, T.C. Characterization of the Wilson disease gene encoding a P-type copper transporting ATPase: genomic organization, alternative splicing, and structural function predictions (1994), Hum. Mol. Genet., 3, 1647-1656.
[DiDonato 1999] DiDonato,M.; Narindrasorasak, S.; Sarkar, B. Expression, purification, and metal binding characteristics of the putative copper binding domain from the Wilson disease copper transporting ATPase (ATP7B) (1999), Adv. Exp. Med. Biol., 448, 165-173.
[DiDonato 2000] DiDonato, M.; Hsu, H.F.; Narindrasorasak, S.; Que, L.; Sarkar, B. Copper-induced conformational changes in the N-terminal domain of the Wilson disease copper-transporting ATPase (2000), Biochemistry, 39, 1890-1896.
[Harada 2000] Harada, M.; Sakisaka, S.; Kawaguchi, T.; Kimura, R.; Taniguchi, E.; Koga, H.; Hanada, S.; Baba, S.; Furuta, K.; Kumashiro, R.; Sugiyama, T.; Sata, M. Copper does not alter the intracellular distribution of ATP7B, a copper-transporting ATPase (2000), Biochem. Biophys. Res. Commun., 275, 871-876.
[Ackland 1999] Ackland, M.L.; Anikijenko, P.; Michalczyk, A.; Mercer, J.F.B. Expression of Menkes copper-transporting ATPase, MNK, in lactating human breast: possible role in copper transport into milk (1999), J. Histochem. Cytochem., 47, 1553-1561.
[Quian 1998] Quian, Y.; Tiffany-Castiglioni, E.; Welsh, J.; Harris, E.D. Copper efflux from murine microvascular cells requires expression of the Menkes disease Cu-ATPase (1998), J. Nutr., 128, 1276-1282.
[Voskoboinik 2003] Voskoboinik, I.; Mar, J.; Camakaris, J. Mutational analysis of the Menkes copper P-type ATPase (ATP7A) (2003), Biochem. Biophys. Res. Commun., 301, 488-494.
[Fatemi 2002] Fatemi, N.; Sarkar, B. Structural and functional insights of Wilson disease copper-transporting ATPase (2002), J. Bioenerg. Biomembr., 34, 339-349.
[Lutsenko 2002] Lutsenko, S.; Efremov, R.G.; Tsivkovskii, R.; Walker, J.M. Human copper-transporting ATPase ATP7B (the Wilson's disease protein): biochemical properties and regulation (2002), J. Bioenerg. Biomembr., 34, 351-362.
[Voskoboinik 2002] Voskoboinik, I.; Camakaris, J. Menkes copper-translocating P-type ATPase (ATP7A): Biochemical and cell biology properties, and role in Menkes disease (2002), J. Bioenerg. Biomembr., 34, 363-371.
[Voskoboinik 2001] Voskoboinik, I.; Mar, J.; Strausak, D.; Camakaris, J. The regulation of catalytic activity of the Menkes copper-translocating P-type ATPase. Role of high affinity copper-binding sites (2001), J. Biol. Chem., 276, 28620-28627.
[Vanderwerf 2001] Vanderwerf, S.M.; Cooper, M.J.; Stetsenko, I.V.; Lutsenko, S. Copper specifically regulates intracellular phosphorylation of the Wilson's disease protein, a human copper-transporting ATPase (2001), J. Biol. Chem., 276, 36289-36294.
[DiDonato 2002] DiDonato, M.; Zhang, J.; Que, L.Jr.; Sarkar, B. Zinc binding to the NH2-terminal domain of the Wilson disease copper-transporting ATPase: implications for in vivo metal ion-mediated regulation of ATPase activity (2002), J. Biol. Chem., 277, 13409-13414.
[Morgan 2004] Morgan, C.T.; Tsivkovskii, R.; Kosinsky, Y.A.; Efremov, R.G.; Lutsenko, S. The distinct functional properties of the nucleotide-binding domain of ATP7B, the human copper-transporting ATPase: analysis of the Wilson disease mutations E1064A, H1069Q, R1151H, and C1104F (2004), J. Biol. Chem., 279, 36363-36371.
[Sugeno 2004] Sugeno, H.; Takebayashi, Y.; Higashimoto, M.; Ogura, Y.; Shibukawa, G.; Kanzaki, A.; Terada, K.; Sugiyama, T.; Watanabe, K.; Katoh, R.; Nitta, Y.; Fukushima, T.; Koyama, Y.; Inoue, N.; Sekikawa, K.; Ogawa, K.; Sato, Y.; Takenoshita, S. Expression of copper-transporting P-type adenosine triphosphatase (ATP7B) in human hepatocellular carcinoma (2004), Anticancer Res., 24, 1045-1048.
[Lim 2006a] Lim, C.M.; Cater, M.A.; Mercer, J.F.; La Fontaine, S. Copper-dependent interaction of glutaredoxin with the N termini of the copper-ATPases (ATP7A and ATP7B) defective in Menkes and Wilson diseases (2006), Biochem. Biophys. Res. Commun., 348, 428-436.
[Hung 2007] Hung, Y.H.; Layton, M.J.; Voskoboinik, I.; Mercer, J.F.; Camakaris, J. Purification and membrane reconstitution of catalytically active Menkes copper transporting P-type ATPase (MNK; ATP7A) (2007), Biochem. J., 401, 569-579.
[Bunce 2006] Bunce, J.; Achila, D.; Hetrick, E.; Lesley, L.; Huffman, D.L. Copper transfer studies between the N-terminal copper binding domains one and four of human Wilson protein (2006), Biochim. Biophys. Acta, 1760, 907-912.
[Fanni 2005] Fanni, D.; Pilloni, L.; Orru, S.; Coni, P.; Liguori, C.; Serra, S.; Lai, M.L.; Uccheddu, A.; Contu, L.; Van Eyken, P.; Faa, G. Expression of ATP7B in normal human liver (2005), Eur. J. Histochem., 49, 371-378.
[Portmann 2005] Portmann, R.; Solioz, M. Purification and functional reconstitution of the human Wilson copper ATPase, ATP7B (2005), FEBS Lett., 579, 3589-3595.
[Cater 2006] Cater, M.A.; La Fontaine, S.; Shield, K.; Deal, Y.; Mercer, J.F. ATP7B mediates vesicular sequestration of copper: insight into biliary copper excretion (2006), Gastroenterology, 130, 493-506.
[Hsi 2004] Hsi, G.; Cullen, L.M.; Moira Glerum, D.; Cox, D.W. Functional assessment of the carboxy-terminus of the Wilson disease copper-transporting ATPase, ATP7B (2004), Genomics, 83, 473-481.
[Krajacic 2006] Krajacic, P.; Qian, Y.; Hahn, P.; Dentchev, T.; Lukinova, N.; Dunaief, J.L. Retinal localization and copper-dependent relocalization of the Wilson and Menkes disease proteins (2006), Invest. Ophthalmol. Vis. Sci., 47, 3129-3134.
[Ravia 2005] Ravia, J.J.; Stephen, R.M.; Ghishan, F.K.; Collins, J.F. Menkes copper ATPase (Atp7a) is a novel metal-responsive gene in rat duodenum, and immunoreactive protein is present on brush-border and basolateral membrane domains (2005), J. Biol. Chem., 280, 36221-36227.
[Lim 2006b] Lim, C.M.; Cater, M.A.; Mercer, J.F.; La Fontaine, S. Copper-dependent interaction of dynactin subunit p62 with the N terminus of ATP7B but not ATP7A (2006), J. Biol. Chem., 281, 14006-14014.
[Banci 2006] Banci, L.; Bertini, I.; Cantini, F.; DellaMalva, N.; Herrmann, T.; Rosato, A.; Wüthrich, K. Solution structure and intermolecular interactions of the third metal-binding domain of ATP7A, the Menkes disease protein (2006), J. Biol. Chem., 281, 29141-29147.
[Hardman 2004] Hardman, B.; Manuelpillai, U.; Wallace, E.M.; van de Waasenburg, S.; Cater, M.; Mercer, J.F.; Ackland, M.L. Expression and localization of menkes and Wilson copper transporting ATPases in human placenta (2004), Placenta, 25, 512-517.
[Achila 2006] Achila, D.; Banci, L.; Bertini, I.; Bunce, J.; Ciofi-Baffoni, S.; Huffman, D.L. Structure of human Wilson protein domains 5 and 6 and their interplay with domain 4 and the copper chaperone HAH1 in copper uptake (2006), Proc. Natl. Acad. Sci. USA, 103, 5729-5734.
[DeSilva 2005] DeSilva, T.M.; Veglia, G.; Opella, S.J. Solution structures of the reduced and Cu(I) bound forms of the first metal binding sequence of ATP7A associated with Menkes disease (2005), Proteins, 61, 1038-1049.
[Lutsenko 2007] Lutsenko, S.; LeShane, E.S.; Shinde, U. Biochemical basis of regulation of human copper-transporting ATPases (2007), Arch. Biochem. Biophys., 463, 134-148.
[Lutsenko 2008] Lutsenko, S.; Gupta, A.; Burkhead, J.L.; Zuzel, V. Cellular multitasking: The dual role of human Cu-ATPases in cofactor delivery and intracellular copper balance (2008), Arch. Biochem. Biophys., 476, 22-32.
[Hardman 2007] Hardman, B.; Michalczyk, A.; Greenough, M.; Camakaris, J.; Mercer, J.F.; Ackland, M.L. Hormonal regulation of the Menkes and Wilson copper-transporting ATPases in human placental Jeg-3 cells (2007), Biochem. J., 402, 241-250.
[Loerinczi 2008] Loerinczi, E.; Tsivkovskii, R.; Haase, W.; Bamberg, E.; Lutsenko, S.; Friedrich, T. Delivery of the Cu-transporting ATPase ATP7B to the plasma membrane in Xenopus oocytes (2008), Biochim. Biophys. Acta, 1778, 896-906.
[Bartee 2007] Bartee, M.Y.; Lutsenko, S. Hepatic copper-transporting ATPase ATP7B: function and inactivation at the molecular and cellular level (2007), Biometals, 20, 627-637.
[Kuo 2007] Kuo, M.T.; Chen, H.H.; Song, I.S.; Savaraj, N.; Ishikawa, T. The roles of copper transporters in cisplatin resistance (2007), Cancer Metastasis Rev., 26, 71-83.
[Owatari 2007] Owatari, S.; Akune, S.; Komatsu, M.; Ikeda, R.; Firth, S.D.; Che, X.F.; Yamamoto, M.; Tsujikawa, K.; Kitazono, M.; Ishizawa, T.; Takeuchi, T.; Aikou, T.; Mercer, J.F.; Akiyama, S.; Furukawa, T. Copper-transporting P-type ATPase, ATP7A, confers multidrug resistance and its expression is related to resistance to SN-38 in clinical colon cancer (2007), Cancer Res., 67, 4860-4868.
[Hernandez 2008] Hernandez, S.; Tsuchiya, Y.; Garcia-Ruiz, J.P.; Lalioti, V.; Nielsen, S.; Cassio, D.; Sandoval, I.V. ATP7B copper-regulated traffic and association with the tight junctions: copper excretion into the bile (2008), Gastroenterology, 134, 1215-1223.
[Hsi 2008] Hsi, G.; Cullen, L.M.; Macintyre, G.; Chen, M.M.; Glerum, D.M.; Cox, D.W. Sequence variation in the ATP-binding domain of the Wilson disease transporter, ATP7B, affects copper transport in a yeast model system (2008), Hum. Mutat., 29, 491-501.
[de Bie 2007] de Bie, P.; Muller, P.; Wijmenga, C.; Klomp, L.W. Molecular pathogenesis of Wilson and Menkes disease: correlation of mutations with molecular defects and disease phenotypes (2007), J. Med. Genet., 44, 673-688.
[Safaei 2008] Safaei, R.; Otani, S.; Larson, B.J.; Rasmussen, M.L.; Howell, S.B. Transport of cisplatin by the copper efflux transporter ATP7B (2008), Mol. Pharmacol., 73, 461-468.
[Braiterman 2009] Braiterman, L.; Nyasae, L.; Guo, Y.; Bustos, R.; Lutsenko, S.; Hubbard, A. Apical targeting and Golgi retention signals reside within a 9-amino acid sequence in the copper-ATPase, ATP7B (2009), Am. J. Physiol. Gastrointest. Liver Physiol., 296, G433-G444.
[Veldhuis 2009a] Veldhuis, N.A.; Gaeth, A.P.; Pearson, R.B.; Gabriel, K.; Camakaris, J. The multi-layered regulation of copper translocating P-type ATPases (2009), Biometals, 22, 177-190.
[Ahmed 2009] Ahmed, Z.; Deyama, Y.; Yoshimura, Y.; Suzuki, K. Cisplatin sensitivity of oral squamous carcinoma cells is regulated by Na+,K+-ATPase activity rather than copper-transporting P-type ATPases, ATP7A and ATP7B (2009), Cancer Chemother. Pharmacol., 63, 643-650.
[Leonhardt 2009] Leonhardt, K.; Gebhardt, R.; Moessner, J.; Lutsenko, S.; Huster, D. Functional interactions of Cu-ATPase ATP7B with cisplatin and the role of ATP7B in the resistance of cells to the drug (2009), J. Biol. Chem., 284, 7793-7802.
[Ke 2008] Ke, B.X.; Llanos, R.M.; Mercer, J.F. ATP7A transgenic and nontransgenic mice are resistant to high copper exposure (2008), J. Nutr., 138, 693-697.
[Zhang 2009] Zhang, Y.; Li, M.; Yao, Q.; Chen, C. Roles and mechanisms of copper transporting ATPases in cancer pathogenesis (2009), Med. Sci. Monit., 15, RA1-RA5.
[Yan 2008] Yan, S.; Wu, G. Quantitative relationship between mutated amino-acid sequence of human copper-transporting ATPases and their related diseases (2008), Mol. Divers., 12, 119-129.
[Barnes 2009] Barnes, N.; Bartee, M.Y.; Braiterman, L.; Gupta, A.; Ustiyan, V.; Zuzel, V.; Kaplan, J.H.; Hubbard, A.L.; Lutsenko, S. Cell-specific trafficking suggests a new role for renal ATP7B in the intracellular copper storage (2009), Traffic, 10, 767-779.
[Kennerson 2010] Kennerson, M.L.; Nicholson, G.A.; Kaler, S.G.; Kowalski, B.; Mercer, J.F.; Tang, J.; Llanos, R.M.; Chu, S.; Takata, R.I.; Speck-Martins, C.E.; Baets, J.; Almeida-Souza, L.; Fischer, D.; Timmerman, V.; Taylor, P.E.; Scherer, S.S.; Ferguson, T.A.; Bird, T.D.; De Jonghe, P.; Feely, S.M.; Shy, M.E.; Garbern, J.Y. Missense mutations in the copper transporter gene ATP7A cause X-linked distal hereditary motor neuropathy (2010), Am. J. Hum. Genet., 86, 343-352.
[Collins 2009] Collins, J.F.; Hua, P.; Lu, Y.; Ranganathan, P.N. Alternative splicing of the Menkes copper Atpase (Atp7a) transcript in the rat intestinal epithelium (2009), Am. J. Physiol. Gastrointest. Liver Physiol., 297, G695-G707.
[Sauer 2010] Sauer, V.; Siaj, R.; Todorov, T.; Zibert, A.; Schmidt, H.H. Overexpressed ATP7B protects mesenchymal stem cells from toxic copper (2010), Biochem. Biophys. Res. Commun., 395, 307-311.
[Banci 2009] Banci, L.; Bertini, I.; Cantini, F.; Migliardi, M.; Natile, G.; Nushi, F.; Rosato, A. Solution structures of the actuator domain of ATP7A and ATP7B, the Menkes and Wilson disease proteins (2009), Biochemistry, 48, 7849-7855.
[Luoma 2010] Luoma, L.M.; Deeb, T.M.; Macintyre, G.; Cox, D.W. Functional analysis of mutations in the ATP loop of the Wilson disease copper transporter, ATP7B (2010), Hum. Mutat., 31, 569-577.
[Veldhuis 2009b] Veldhuis, N.A.; Valova, V.A.; Gaeth, A.P.; Palstra, N.; Hannan, K.M.; Michell, B.J.; Kelly, L.E.; Jennings, I.; Kemp, B.E.; Pearson, R.B.; Robinson, P.J.; Camakaris, J. Phosphorylation regulates copper-responsive trafficking of the Menkes copper transporting P-type ATPase (2009), Int. J. Biochem. Cell Biol., 41, 2403-2412.
[La Fontaine 2010] La Fontaine, S.; Ackland, M.L.; Mercer, J.F. Mammalian copper-transporting P-type ATPases, ATP7A and ATP7B: emerging roles (2010), Int. J. Biochem. Cell Biol., 42, 206-209.
[Pilankatta 2009] Pilankatta, R.; Lewis, D.; Adams, C.M.; Inesi, G. High yield heterologous expression of wild-type and mutant Cu+-ATPase (ATP7B, Wilson disease protein) for functional characterization of catalytic activity and serine residues undergoing copper-dependent phosphorylation (2009), J. Biol. Chem., 284, 21307-21316.
[Banci 2010] Banci, L.; Bertini, I.; Cantini, F.; Inagaki, S.; Migliardi, M.; Rosato, A. The binding mode of ATP revealed by the solution structure of the N-domain of human ATP7A (2010), J. Biol. Chem., 285, 2537-2544.
[LeShane 2010] LeShane, E.S.; Shinde, U.; Walker, J.M.; Barry, A.N.; Blackburn, N.J.; Ralle, M.; Lutsenko, S. Interactions between copper-binding sites determine the redox status and conformation of the regulatory N-terminal domain of ATP7B (2010), J. Biol. Chem., 285, 6327-6336.
[Braiterman 2011] Braiterman, L.; Nyasae, L.; Leves, F.; Hubbard, A.L. Critical roles for the COOH terminus of the Cu-ATPase ATP7B in protein stability, trans-Golgi network retention, copper sensing, and retrograde trafficking (2011), Am. J. Physiol. Gastrointest. Liver Physiol., 301, G69-G81.
[Dmitriev 2011] Dmitriev, O.Y.; Bhattacharjee, A.; Nokhrin, S.; Uhlemann, E.M.; Lutsenko, S. Difference in stability of the N-domain underlies distinct intracellular properties of the E1064A and H1069Q mutants of copper-transporting ATPase ATP7B (2011), J. Biol. Chem., 286, 16355-16362.
[Barry 2011] Barry, A.N.; Otoikhian, A.; Bhatt, S.; Shinde, U.; Tsivkovskii, R.; Blackburn, N.J.; Lutsenko, S. The lumenal loop Met672-Pro707 of copper-transporting ATPase ATP7A binds metals and facilitates copper release from the intramembrane sites (2011), J. Biol. Chem., 286, 26585-26594.